Propanoate metabolism in an organism that the file does not name
Subsystem of OptFlux repository model iLB1027, a genome-scale metabolic model of an organism that the file does not name. It holds 1 reaction and 2 genes.
The model file names no subsystems; reactions are grouped by the subsystem or pathway that their identifiers have in BiGG, VMH, KEGG or MetaCyc, so a group may be only a fragment of its pathway.

reaction | equation | compartment | EC | gene rule | PMID
PPCOAC_m: Propionyl-CoA carboxylase | ATP + Bicarbonate + Propanoyl-CoA -> Phosphate + ADP + (S)-Methylmalonyl-CoA + H+ | mitochondrion | 6.4.1.3 | G_312000 and G_311269 | -

Genes: G_312000, G_311269